Reactions of EC class 1.9.98 outside named pathways (BKMS-react)

- iron-cytochrome-c reductase (EC 1.9.98.1): ferrocytochrome c + Fe3+ = ferricytochrome c + Fe2+
   note: natural substrates, protein
   ids: KEGG R05318; BRENDA BR37123
- iron-cytochrome-c reductase (EC 1.9.98.1): Fe3+ + reduced c-type cytochrome = Fe2+ + oxidized c-type cytochrome
   note: natural substrates, generic, protein
   ids: MetaCyc IRON--CYTOCHROME-C-REDUCTASE-RXN